# thiocarboxylated molybdopterin synthase:cyclic pyranopterin phosphate sulfurtransferase
KEGG reaction R09395

Equation:
Precursor Z + 2 Thiocarboxy-[sulfur-carrier protein] <=> Molybdopterin + 2 Sulfur-carrier protein

Compounds:
  Molybdopterin (C05924, C10H14N5O6PS2)
  Sulfur-carrier protein (C15810, C4H7N2O3R)
  Thiocarboxy-[sulfur-carrier protein] (C15814, C4H7N2O2SR)
  Precursor Z (C18239, C10H14N5O8P)

Substrate-product pairs:
  Molybdopterin / Precursor Z (RC02507)

Pathways:
  Folate biosynthesis (map00790)
  Metabolic pathways (map01100)
  Biosynthesis of cofactors (map01240)

Modules:
  Molybdenum cofactor biosynthesis, GTP => molybdenum cofactor (M00880)

Enzymes:
  molybdopterin synthase (EC 2.8.1.12)

Orthologs:
  molybdopterin synthase catalytic subunit (MOCS2B, moaE, K03635): human MOCS2; Arabidopsis AT2G43760; E. coli moaE
  MoaE-MoaD fusion protein (moaX, K21142)

Comment:
  Sulfur-carrier protein is MOCS2A or MoaD.
